MNXR173221: Maltose:phosphate 1-beta-D-glucosyltransferase

Reaction: alpha-D-glucose + beta-D-glucose 1-phosphate = D-maltose + phosphate
Mass and charge balanced.
Compounds:
- alpha-D-glucose (MNXM1105027; chebi:17925), C6H12O6, charge 0, SMILES OC[C@H]1O[C@H](O)[C@H](O)[C@@H](O)[C@@H]1O
- beta-D-glucose 1-phosphate (MNXM1106066; chebi:57684), C6H11O9P, charge -2, SMILES O=P([O-])([O-])O[C@@H]1O[C@H](CO)[C@@H](O)[C@H](O)[C@H]1O
- D-maltose (MNXM1106000; chebi:17306), C12H22O11, charge 0, SMILES OC[C@H]1O[C@H](O[C@H]2[C@H](O)[C@@H](O)C(O)O[C@@H]2CO)[C@H](O)[C@@H](O)[C@@H]1O
- phosphate (MNXM9; chebi:43474), HO4P, charge -2, SMILES [H]OP(=O)([O-])[O-]
EC numbers: 2.4.1.8 (maltose phosphorylase)

The same reaction in each source database:
- ModelSEED rxn15222 (Maltose:phosphate 1-beta-D-glucosyltransferase; R01555; maltose:phosphate 1-beta-D-glucosyltransferase): Phosphate + Maltose = beta-D-Glucose 1-phosphate + alpha-D-Glucose
- ModelSEED rxn15560 (maltose:phosphate 1-beta-D-glucosyltransferase; Maltose:phosphate 1-beta-D-glucosyltransferase; R06040): Phosphate + Maltose = beta-D-Glucose 1-phosphate + alpha-D-Glucose
